MNXR140335: hydroxylamine oxidase

Reaction: nitric oxide (MNXM1107902) + 3 H(+) (MNXM1) + 3 a reduced c-type cytochrome (MNXM731959) = 3 an oxidized c-type cytochrome (MNXM230) + hydroxylamine (MNXM730229)
Mass and charge balanced.
EC numbers: 1.7.2.9 (hydroxylamine oxidase)

The same reaction in each source database:
- MetaCyc RXN-13570: hydroxylamine + 3 an oxidized c-type cytochrome <=> nitric oxide + 3 a reduced c-type cytochrome + 3 H+
